Pathway figure: Natural Products in Mitigation of Bisphenol A Toxicity: Future Therapeutic Use
Paper: Natural Products in Mitigation of Bisphenol A Toxicity: Future Therapeutic Use. Srinivasa Rao Sirasanagandla, et al. Molecules. 2022 Sep;27(17):5384. PMC9457803, F3

Caption: (a) The molecular mechanism of antioxidant effects of luteolin against BPA-induced renal toxicity through Nrf2/ARE/HO-1 pathway modulation []. (b) The molecular mechanism of lycopene [], Astragalus spinosus saponins (ASS), and Astragaloside IV (AS IV) [] against BPA exposure-induced neurotoxicity. Nrf2: nuclear factor-like 2; ARE: antioxidant response element; HO-1: heme oxygenase 1; BDNF: brain-derived neurotrophic factor; TrKb: tyrosine receptor kinase B; ERK: extracellular signal-regulated kinases; MAPK: mitogen-activated protein kinase; CREB: cAMP response element-binding protein.
